(3R,4S,9R,11R)-27-(4-hydroxyphenyl)-3-methoxy-4-methylheptacosane-9,11-diol (cpd32130) in ModelSEED biochemistry

formula C35H64O4, charge 0, mass 548.888; SMILES CC[C@@H](OC)[C@@H](C)CCCC[C@@H](O)C[C@H](O)CCCCCCCCCCCCCCCCc1ccc(O)cc1; InChIKey VWBMBYMZZRYHTK-XWISBFJWSA-N

Synonyms: C35-phenolphthiocerol A

MetaCyc CPD-18578

Formed in:
- S-Adenosyl-L-methionine + (3R,4S,9R,11R)-27-(4-hydroxyphenyl)-4-methylheptacosane-3,9,11-triol <=> S-Adenosyl-homocysteine + H+ + (3R,4S,9R,11R)-27-(4-hydroxyphenyl)-3-methoxy-4-methylheptacosane-9,11-diol (rxn46482)
Consumed in:
- (3R,4S,9R,11R)-27-(4-hydroxyphenyl)-3-methoxy-4-methylheptacosane-9,11-diol + 2 C30-mycocerosyl-MAS <=> 2 ACP + C95-dimycocerosyl phenolphthiocerol (rxn40740, EC 2.3.1.cx)